EBV vIL10 to IL10R signaling
KEGG network element N01265, Homo sapiens
Type: Pathogen

## Definition
vIL10 -> (IL10RA+IL10RB)

## Steps
1) vIL10 activates (IL10RA+IL10RB).

## Perturbants
  K21533 (vIL10)  vIL10; EBV viral interleukin 10

## Genes
  IL10RA; interleukin 10 receptor subunit alpha (GeneID 3587)
  IL10RB; interleukin 10 receptor subunit beta (GeneID 3588)

## Network maps
  Cytokine-cytokine receptor interaction (viruses) (nt06150)

## Pathways
  Viral protein interaction with cytokine and cytokine receptor (hsa04061)

## Diseases
  Burkitt lymphoma (H00008)
  Hodgkin lymphoma (H00007)
  Nasopharyngeal cancer (H00054)

## References
  Liu Y et al. The EBV IL-10 homologue is a selective agonist with impaired binding to the IL-10 receptor. J Immunol 158:604-13 (1997) PMID:8992974
  Yoon SI et al. Same structure, different function crystal structure of the Epstein-Barr virus IL-10 bound to the soluble IL-10R1 chain. Structure 13:551-64 (2005) doi:10.1016/j.str.2005.01.016
